Type: protein
Organism: Homo sapiens

Targets:
- [this protein] is a component of [this protein]/hAgo2/PRKRA (complex). PMID 23661684
- [this protein] is a component of RISC([this protein]/AGO2/TARBP2) (complex). PMID 16142218

Regulator: DICER1
Identifier: Q9UPY3
Protein name: Endoribonuclease Dicer